Organism: Homo sapiens
Source: CORUM
Cell line: in vitro
Purification: x-ray crystallography
Reference: PMID 15449945

Subunits (1):
- ADH1B (alcohol dehydrogenase 1B (class I), beta polypeptide): All-trans-retinol dehydrogenase [NAD(+)] ADH1B

Complex: ADH1B homodimer
ADH1B belongs to class I ADH isoenzymes which are all expressed primarily in the liver. The zinc-dependent medium chain alcohol dehydrogenases are cytosolic, dimeric isoenzymes that catalyze the NAD-(H)-dependent, reversible oxidation of alcohols to their corresponding aldehydes or ketones. The complex has also been purified and investigated in PMID: 6342668.
Functions: alcohol dehydrogenase (NAD+) activity
